Relations of Homo sapiens SNORD114-28 in Comparative Toxicogenomics Database, through Pathway Commons

SNORD114-28 is affected by benzo[a]pyrene [PMID 27901495]; methylisothiazolinone [PMID 31629900].